Drug group: Maprotiline
KEGG drug group DG00941

Class
Neuropsychiatric agent
DG01730  Non-selective monoamine reuptake inhibitor
DG01729  Tetracyclic antidepressant
Metabolizing enzyme substrate
DG01644  CYP2D6 substrate

Members
D02566  Maprotiline (USAN)
D00818  Maprotiline hydrochloride (JP18/USP)  <JP>

Comment
ATC code: N06AA21
